Organisms with evidence: Arabidopsis thaliana, Oryza sativa Japonica Group
Source: MetaCyc

Steps:
1. prenyl diphosphate + ATP => N6-(Δ2-isopentenyl)-adenosine 5'-triphosphate + diphosphate (EC 2.5.1.112)
   enzyme: dimethylallyl-diphosphate:ATP dimethylallyltransferase [Arabidopsis thaliana], encoded by IPT4 (At4g24650); located in cytoplasm
2. N6-(Δ2-isopentenyl)-adenosine 5'-triphosphate + oxygen + a reduced [NADPH-hemoprotein reductase] => trans-zeatin riboside triphosphate + an oxidized [NADPH-hemoprotein reductase] + H2O (EC 1.14.14.-)
   enzyme: isopentenyladenosine-5'-triphosphate-hydroxylase, gene not recorded (protein cytokinin trans-hydroxylase)
   enzyme: isopentenyladenosine-5'-triphosphate-hydroxylase [Arabidopsis thaliana], encoded by CYP735A1, CYP735A2
3. trans-zeatin riboside triphosphate + H2O => trans-zeatin riboside diphosphate + phosphate + H+
   no enzyme is linked to this step in the database
4. prenyl diphosphate + ADP => N6-(Δ2-isopentenyl)-adenosine 5'-diphosphate + diphosphate (EC 2.5.1.112)
   enzyme: dimethylallyl-diphosphate:ADP dimethylallyltransferase [Arabidopsis thaliana], encoded by IPT7 (At3g23630); located in mitochondrion
   enzyme: dimethylallyl-diphosphate:ADP dimethylallyltransferase [Arabidopsis thaliana], encoded by IPT4 (At4g24650); located in cytoplasm
5. N6-(Δ2-isopentenyl)-adenosine 5'-diphosphate + oxygen + a reduced [NADPH-hemoprotein reductase] => trans-zeatin riboside diphosphate + an oxidized [NADPH-hemoprotein reductase] + H2O (EC 1.14.14.-)
   enzyme: isopentenyladenosine-5'-diphosphate-hydroxylase, gene not recorded (protein cytokinin trans-hydroxylase)
   enzyme: isopentenyladenosine-5'-diphosphate-hydroxylase [Arabidopsis thaliana], encoded by CYP735A1, CYP735A2
6. trans-zeatin riboside diphosphate + H2O => H+ + trans-zeatin riboside monophosphate + phosphate
   no enzyme is linked to this step in the database
   follows step 3
7. prenyl diphosphate + AMP => N6-(Δ2-isopentenyl)-adenosine 5'-monophosphate + diphosphate (EC 2.5.1.27)
   enzyme: dimethylallyl-diphosphate:AMP dimethylallyltransferase [Arabidopsis thaliana], encoded by IPT8 (At3g19160), IPT3 (At3g63110), IPT5 (At5g19040), IPT1 (At1g68460); located in plastid
   enzyme: dimethylallyl-diphosphate:AMP dimethylallyltransferase [Arabidopsis thaliana], encoded by IPT7 (At3g23630); located in mitochondrion
   enzyme: dimethylallyl-diphosphate:AMP dimethylallyltransferase [Arabidopsis thaliana], encoded by IPT1 (At1g68460); inhibited by GTP (competitive), GDP (competitive), ATP (competitive), ADP (competitive)
8. N6-(Δ2-isopentenyl)-adenosine 5'-monophosphate + oxygen + a reduced [NADPH-hemoprotein reductase] => trans-zeatin riboside monophosphate + an oxidized [NADPH-hemoprotein reductase] + H2O (EC 1.14.14.-)
   enzyme: N6-(dimethylallyl)adenosine 5'-phosphate-hydroxylase, gene not recorded (protein cytokinin trans-hydroxylase); inhibited by metyrapone
   enzyme: N6-(dimethylallyl)adenosine 5'-phosphate-hydroxylase [Arabidopsis thaliana], encoded by CYP735A1, CYP735A2
9. trans-zeatin riboside monophosphate + H2O => trans-zeatin + D-ribofuranose 5-phosphate
   enzyme: trans-zeatin riboside monophosphate phosphoribohydrolase [Oryza sativa], encoded by LOG (Os01g0588900); located in cytosol
   follows step 6
10. N6-(Δ2-isopentenyl)-adenosine 5'-monophosphate + H2O => D-ribofuranose 5-phosphate + N6-dimethylallyladenine (EC 3.2.2.-)
   enzyme: N6-(Δ2-isopentenyl)-adenosine 5'-monophosphate phosphoribohydrolase [Oryza sativa], encoded by LOG (Os01g0588900); located in cytosol
   follows step 7
11. N6-dimethylallyladenine + H2O + an oxidized unknown electron carrier => trans-zeatin + a reduced unknown electron carrier
   no enzyme is linked to this step in the database

Genes (9): IPT4, CYP735A1, CYP735A2, IPT7, IPT8, IPT3, IPT5, IPT1, LOG

Pathway name: trans-zeatin biosynthesis

Identifier: PWY-2681
Synonyms: trans-cytokinin biosynthesis; AMP-dependent cytokinin biosynthesis
Pathway class: Cytokinin Biosynthesis
Expected taxonomic range: Embryophyta
